MNXR146511: acetyl-CoA:dTDP-4-amino-4,6-dideoxy-alpha-D-galactose N-acetyltransferase

Reaction: acetyl-CoA (MNXM1104266) + dTDP-4-amino-4,6-dideoxy-alpha-D-galactose (MNXM1364392) = dTDP-4-acetamido-4,6-dideoxy-alpha-D-galactose (MNXM1364469) + H(+) (MNXM1) + CoA (MNXM727276)
Mass and charge balanced.
EC numbers: 2.3.1.-; 2.3.1.210 (dTDP-4-amino-4,6-dideoxy-D-galactose acyltransferase)

The same reaction in each source database:
- KEGG R10142 (acetyl-CoA:dTDP-4-amino-4,6-dideoxy-alpha-D-galactose N-acetyltransferase): Acetyl-CoA + dTDP-4-amino-4,6-dideoxy-D-galactose <=> CoA + dTDP-4-acetamido-4,6-dideoxy-alpha-D-galactose
- MetaCyc TDPFUCACTRANS-RXN: dTDP-4-amino-4,6-dideoxy-alpha-D-galactose + acetyl-CoA => H+ + dTDP-4-acetamido-alpha-D-fucose + coenzyme A
- Rhea 34443: dTDP-4-amino-4,6-dideoxy-alpha-D-galactose + acetyl-CoA = dTDP-4-acetamido-4,6-dideoxy-alpha-D-galactose + CoA + H(+)
- ModelSEED rxn11409 (TDPFUCACTRANS-RXN.c; acetyl-CoA:dTDP-4-amino-4,6-dideoxy-alpha-D-galactose N-acetyltransferase; dTDP-4-amino-4,6-dideoxy-D-glucose acetyltransferase): Acetyl-CoA + dTDP-4-amino-4,6-dideoxy-D-galactose = CoA + H+ + dTDP-4-acetamido-4,6-dideoxy-D-galactose
- ModelSEED rxn27282 (TDPFUCACTRANS-RXN.p; acetyl-CoA:dTDP-4-amino-4,6-dideoxy-alpha-D-galactose N-acetyltransferase; dTDP-4-amino-4,6-dideoxy-D-glucose acetyltransferase): Acetyl-CoA + dTDP-4-amino-4,6-dideoxy-D-galactose = CoA + H+ + dTDP-4-acetamido-4,6-dideoxy-D-galactose
